CPD-18195 (cpd37249) in ModelSEED biochemistry

formula C25H35N2O14PRS, charge -2; SMILES *[NH2+][C@@H](COP(=O)([O-])OCC(C)(C)[C@@H](O)C(=O)NCCC(=O)NCCSC(=O)CC(=O)CC(=O)CC(=O)CC(=O)CC(=O)CC(C)=O)C(*)=O

Synonyms: a pentadecane-2,4,6,8,10,12,14-heptonyl-ACP; a pentadecane-2,4,6,8,10,12,14-heptonyl-[acp]

MetaCyc CPD-18195

Formed in:
- Acetyl-CoA + 5 H+ + 6 Malonyl-CoA + ACP <=> 7 CoA + 6 CO2 + CPD-18195 (rxn46838)
Consumed in:
- 2 H+ + NADH-P-OR-NOP + CPD-18195 <=> 2 H2O + ACP + NAD-P-OR-NOP + 3-acetonyl-1,6,8-trihydroxy-2-naphthaldehyde (rxn45650)